Organism: Pseudomonas putida (Arthrobacter siderocapsulatus)

Sub-pathway: acetaldehyde and pyruvate from p-cumate
Member: p-cumate 2,3-dioxygenase system, ferredoxin--NAD(+) reductase component, gene cmtAa, UniProt Q51973, EC 1.18.1.3
  2 reduced [2Fe-2S]-[ferredoxin] + NAD(+) + H(+) = 2 oxidized [2Fe-2S]-[ferredoxin] + NADH [RHEA:16521] PMID:8631713
  Cofactors: FAD
  Function: Component of the p-cumate 2,3-dioxygenase multicomponent enzyme system which catalyzes the incorporation of both atoms of molecular oxygen into p-cumate to form cis-2,3-dihydroxy-2,3-dihydro-p-cumate. Ferredoxin reductase catalyzes the transfer of electrons from NADH to ferredoxin (CmtAd).
  Evidence for the pathway: curator inference (PMID:8631713)
Member: p-cumate 2,3-dioxygenase system, large oxygenase component, gene cmtAb, UniProt Q51974, EC 1.14.12.25
  p-cumate + NADH + O2 + H(+) = (2R,3S)-2,3-dihydroxy-2,3-dihydro-p-cumate + NAD(+) [RHEA:42344] PMID:845117
  Cofactors: [2Fe-2S] cluster, Fe(2+)
  Evidence for the pathway: curator inference (PMID:8631713)
Member: p-cumate 2,3-dioxygenase system, small oxygenase component, gene cmtAc, UniProt Q51975
  Function: Component of the p-cumate 2,3-dioxygenase multicomponent enzyme system which catalyzes the incorporation of both atoms of molecular oxygen into p-cumate to form cis-2,3-dihydroxy-2,3-dihydro-p-cumate. The beta subunit seems to have a structural role in the holoenzyme. Also able to catalyze the cis-dihydroxylation of indole-2-carboxylate and indole-3-carboxylate (PubMed:7592495).
  Evidence for the pathway: curator inference (PMID:8631713)
Member: p-cumate 2,3-dioxygenase system, ferredoxin component, gene cmtAd, UniProt Q51978
  Cofactors: [2Fe-2S] cluster
  Function: Component of the p-cumate 2,3-dioxygenase multicomponent enzyme system which catalyzes the incorporation of both atoms of molecular oxygen into p-cumate to form cis-2,3-dihydroxy-2,3-dihydro-p-cumate. Functions as an intermediate electron transfer protein via a specific interaction with iron sulfur protein components (ISP)(CmtAb and CmtAc).
  Evidence for the pathway: curator inference (PMID:8631713)
Step 2 of 7: 2,3-dihydroxy-2,3-dihydro-p-cumate dehydrogenase, gene cmtB, UniProt P0C622, EC 1.3.1.58
  (2R,3S)-2,3-dihydroxy-2,3-dihydro-p-cumate + NAD(+) = 2,3-dihydroxy-p-cumate + NADH + H(+) [RHEA:23772]
Step 3 of 7: 2,3-dihydroxy-p-cumate 3,4-dioxygenase, gene cmtC, UniProt Q51976, EC 1.13.11.-
  2,3-dihydroxy-p-cumate + O2 => 3-carboxy-2-hydroxy-7-methyl-6-oxo-(2Z,4Z)-octadienoate + H(+) [RHEA:42568] PMID:8631713
  Cofactors: Fe(2+)
  Evidence for the pathway: experimental (PMID:8631713)

Pathway: p-cumate degradation (aromatic compound metabolism) in Pseudomonas putida (Arthrobacter siderocapsulatus).
